Organism: Thermodesulfovibrio yellowstonii (strain ATCC 51303 / DSM 11347 / YP87)

Sub-pathway: D-alanine from L-alanine
Step 1 of 1: Alanine racemase, gene alr (THEYE_A0341), UniProt B5YIM9, EC 5.1.1.1
  L-alanine = D-alanine [RHEA:20249]
  Cofactors: pyridoxal 5'-phosphate
  Evidence for the pathway: by sequence model

Pathway: D-alanine biosynthesis (amino-acid biosynthesis) in Thermodesulfovibrio yellowstonii (strain ATCC 51303 / DSM 11347 / YP87).
